BTC: pathway-derived functional interactions
Reactome functional interaction network. Organism: Homo sapiens.

- BTC acts on [catalysis, inhibition, same complex, shared input] ERBB2.
- BTC acts on [catalysis, same complex, shared input] RPS27A, SPRY1, SPRY2, UBA52, UBB, UBC.
- BTC acts on [catalysis] CSK, HRAS, KRAS, NRAS, PAG1, PXN.
- BTC acts on and is acted on by [activation, catalysis, same complex, shared input] EGFR.
- BTC acts on and is acted on by [catalysis] SRC.
- BTC is acted on by [activation] AAMP, FAM83B, IL1RAP, IL1RL1, IL33, IRAK1, IRAK4, MYD88, TRAF6.
- BTC is acted on by [catalysis] ADAM17, PTPN3.
- BTC is functionally linked, without direction, to [catalysis, inhibition] PTPN12.
- BTC is functionally linked, without direction, to [same complex, shared input] AAK1, ACTR2, ACTR3, AMPH, AP2A1, AP2A2, AP2B1, AP2M1, AP2S1, ARHGEF7, ARPC1A, ARPC2, ARPC3, ARPC4, ARPC5, BIN1, CBL, CDC42, CLTA, CLTB, CLTC, CLTCL1, CTTN, DIAPH1, DNAJC6, DNM2, EGF, EPN1, EPN2, EPS15, EPS15L1, ERBB3, ERBB4, FCHO1, FCHO2, FNBP1, FNBP1L, GAB1, GAK, GAPVD1, GRB2, HGS, HIP1, HIP1R, HSPA8, ITSN1, MATK, MEMO1, NECAP1, NRG1, NRG2, OCRL, PACSIN2, PIK3C2A, PIK3CA, PIK3R1, PLCG1, PTK2, PTK6, PTPN11, RAB5A, REPS1, RHOA, SGIP1, SH3GL2, SH3KBP1, SHC1, SNX9, SOS1, STAM, STAM2, SYNJ1, SYNJ2, TRIP10, WASL.
- BTC is functionally linked, without direction, to [same complex] REPS2.
- BTC is functionally linked, without direction, to [same reaction] ELK1, SRF.
- BTC is functionally linked, without direction, to [shared input] EREG, HBEGF, NRG4.
- BTC is inhibited by (-) [inhibition, shared input] CDC37, ERBIN, HSP90AA1.
- BTC is inhibited by (-) [inhibition] LRIG1, PTPRK.